2-deoxy-D-ribose 1-phosphate degradation in Desulfitobacterium hafniense (strain DSM 10664 / DCB-2)

Class: Carbohydrate degradation

Sub-pathway: D-glyceraldehyde 3-phosphate and acetaldehyde from 2-deoxy-alpha-D-ribose 1-phosphate
Step 1 of 2: Phosphopentomutase, gene deoB (Dhaf_3449), UniProt B8FPN5, EC 5.4.2.7
  2-deoxy-alpha-D-ribose 1-phosphate = 2-deoxy-D-ribose 5-phosphate [RHEA:27658]
  alpha-D-ribose 1-phosphate = D-ribose 5-phosphate [RHEA:18793]
  Cofactors: Mn(2+)
  Location: Cytoplasm
  Function: Isomerase that catalyzes the conversion of deoxy-ribose 1-phosphate (dRib-1-P) and ribose 1-phosphate (Rib-1-P) to deoxy-ribose 5-phosphate (dRib-5-P) and ribose 5-phosphate (Rib-5-P), respectively.
  Evidence for the pathway: by sequence model
Step 2 of 2: Deoxyribose-phosphate aldolase, gene deoC (Dhaf_4274), UniProt B8FUK9, EC 4.1.2.4
  2-deoxy-D-ribose 5-phosphate = D-glyceraldehyde 3-phosphate + acetaldehyde [RHEA:12821]
  Location: Cytoplasm
  Evidence for the pathway: by sequence model
